# EPN1
Type: protein
Organism: Homo sapiens
Identifier: Q9Y6I3
Protein name: Epsin-1

Targets:
- EPN1 stabilizes AP-2/clathrin vescicle (complex) by binding. PMID 24789820
- EPN1 down-regulates EGFR by relocalization. PMID 19054389